Pathway: lipoprotein biosynthesis (diacylglyceryl transfer)
Organism: Brucella abortus biovar 1 (strain 9-941)

Class: Protein modification

Member: Phosphatidylglycerol--prolipoprotein diacylglyceryl transferase, gene lgt (BruAb1_1517), UniProt Q57BY9, EC 2.5.1.145
  L-cysteinyl-[prolipoprotein] + a 1,2-diacyl-sn-glycero-3-phospho-(1'-sn-glycerol) = an S-1,2-diacyl-sn-glyceryl-L-cysteinyl-[prolipoprotein] + sn-glycerol 1-phosphate + H(+) [RHEA:56712]
  Location: Cell inner membrane; Multi-pass membrane protein
  Evidence for the pathway: by sequence model
